Type: protein
Organism: Homo sapiens

Curated causal relations that act on it:
(+)-pilocarpine (chemical) up-regulates the activity of [this protein] by chemical activation.
  Evidence (PMID 9224827; Cricetulus griseus, CHO cell): We investigated whether the allosteric modulators can also increase the affinity of receptors for their agonists. Twelve agonists and five allosteric modulators were tested in experiments on membranes of CHO cells that had been stably transfected with genes for the M1-M4 receptor subtypes. Affinities of agonists for the M1–M4 receptor subtypes were determined according to the ability of the agonist to inhibit [3H]NMS binding in the presence of 0.5 mM GTP; in this way, the low affinity binding of agonists was measured.The computed pKi and nH values are summarized in Table 2.

1-methyl-3,6-dihydro-2H-pyridine-5-carboxylic acid prop-2-ynyl ester (chemical) up-regulates the activity of [this protein] by chemical activation.
  Evidence (PMID 9224827; Cricetulus griseus, CHO cell): We investigated whether the allosteric modulators can also increase the affinity of receptors for their agonists. Twelve agonists and five allosteric modulators were tested in experiments on membranes of CHO cells that had been stably transfected with genes for the M1-M4 receptor subtypes. Affinities of agonists for the M1–M4 receptor subtypes were determined according to the ability of the agonist to inhibit [3H]NMS binding in the presence of 0.5 mM GTP; in this way, the low affinity binding of agonists was measured.The computed pKi and nH values are summarized in Table 2.

Oxotremorine (chemical) up-regulates the activity of [this protein] by chemical activation.
  Evidence (PMID 9224827; Cricetulus griseus, CHO cell): We investigated whether the allosteric modulators can also increase the affinity of receptors for their agonists. Twelve agonists and five allosteric modulators were tested in experiments on membranes of CHO cells that had been stably transfected with genes for the M1-M4 receptor subtypes. Affinities of agonists for the M1–M4 receptor subtypes were determined according to the ability of the agonist to inhibit [3H]NMS binding in the presence of 0.5 mM GTP; in this way, the low affinity binding of agonists was measured.The computed pKi and nH values are summarized in Table 2.

acetylcholine (small molecule) up-regulates the activity of [this protein] by chemical activation.
  Evidence (PMID 31160049; Homo sapiens, HEK-293A cell; Ligand-GPCR dataset): Here we systematically quantified ligand-induced interactions between 148 GPCRs and all 11 unique G alpha subunit C-termini. For each receptor, we probed chimeric G alpha subunit activation via a transforming growth factor-alpha (TGF alpha) shedding response in HEK293 cells lacking endogenous Gq/11- and G12/13- signaling.   We defined positive coupling if any member of the subfamily scored LogRAi ≥ -1 and negative coupling if all of the members scored LogRAi < -1 (Figure 3A-B). ROC analysis gives AUC = 0.78 (Figure S4A) when considering high-confidence known coupling data and suggested a threshold of LogRAi ≥ -1.0 for defining true couplings.   The score associated to this interaction has a LogRAi ≥ -1.0.
  Evidence (PMID 9224827; Cricetulus griseus, CHO cell): We investigated whether the allosteric modulators can also increase the affinity of receptors for their agonists. Twelve agonists and five allosteric modulators were tested in experiments on membranes of CHO cells that had been stably transfected with genes for the M1-M4 receptor subtypes. Affinities of agonists for the M1–M4 receptor subtypes were determined according to the ability of the agonist to inhibit [3H]NMS binding in the presence of 0.5 mM GTP; in this way, the low affinity binding of agonists was measured.The computed pKi and nH values are summarized in Table 2.

arecoline (chemical) up-regulates the activity of [this protein] by chemical activation.
  Evidence (PMID 9224827; Cricetulus griseus, CHO cell): We investigated whether the allosteric modulators can also increase the affinity of receptors for their agonists. Twelve agonists and five allosteric modulators were tested in experiments on membranes of CHO cells that had been stably transfected with genes for the M1-M4 receptor subtypes. Affinities of agonists for the M1–M4 receptor subtypes were determined according to the ability of the agonist to inhibit [3H]NMS binding in the presence of 0.5 mM GTP; in this way, the low affinity binding of agonists was measured.The computed pKi and nH values are summarized in Table 2.

bethanechol (chemical) up-regulates the activity of [this protein] by chemical activation.
  Evidence (PMID 9224827; Cricetulus griseus, CHO cell): We investigated whether the allosteric modulators can also increase the affinity of receptors for their agonists. Twelve agonists and five allosteric modulators were tested in experiments on membranes of CHO cells that had been stably transfected with genes for the M1-M4 receptor subtypes. Affinities of agonists for the M1–M4 receptor subtypes were determined according to the ability of the agonist to inhibit [3H]NMS binding in the presence of 0.5 mM GTP; in this way, the low affinity binding of agonists was measured.The computed pKi and nH values are summarized in Table 2.

carbachol (chemical) up-regulates the activity of [this protein] by chemical activation.
  Evidence (PMID 9224827; Cricetulus griseus, CHO cell): We investigated whether the allosteric modulators can also increase the affinity of receptors for their agonists. Twelve agonists and five allosteric modulators were tested in experiments on membranes of CHO cells that had been stably transfected with genes for the M1-M4 receptor subtypes. Affinities of agonists for the M1–M4 receptor subtypes were determined according to the ability of the agonist to inhibit [3H]NMS binding in the presence of 0.5 mM GTP; in this way, the low affinity binding of agonists was measured.The computed pKi and nH values are summarized in Table 2.

furtrethonium (chemical) up-regulates the activity of [this protein] by chemical activation.
  Evidence (PMID 9224827; Cricetulus griseus): We investigated whether the allosteric modulators can also increase the affinity of receptors for their agonists. Twelve agonists and five allosteric modulators were tested in experiments on membranes of CHO cells that had been stably transfected with genes for the M1-M4 receptor subtypes. Affinities of agonists for the M1–M4 receptor subtypes were determined according to the ability of the agonist to inhibit [3H]NMS binding in the presence of 0.5 mM GTP; in this way, the low affinity binding of agonists was measured.The computed pKi and nH values are summarized in Table 2.

oxotremorine M (chemical) up-regulates the activity of [this protein] by chemical activation.
  Evidence (PMID 9224827; Cricetulus griseus, CHO cell): We investigated whether the allosteric modulators can also increase the affinity of receptors for their agonists. Twelve agonists and five allosteric modulators were tested in experiments on membranes of CHO cells that had been stably transfected with genes for the M1-M4 receptor subtypes. Affinities of agonists for the M1–M4 receptor subtypes were determined according to the ability of the agonist to inhibit [3H]NMS binding in the presence of 0.5 mM GTP; in this way, the low affinity binding of agonists was measured.The computed pKi and nH values are summarized in Table 2.

sabcomeline (chemical) up-regulates the activity of [this protein] by chemical activation.
  Evidence (PMID 9399977; Rattus norvegicus): SB 202026 (R-(Z)-(+)-alpha-(methoxyimino)-1-azabicyclo[2.2.2] octane-3-acetonitrile) displaced [3H]-oxotremorine-M from muscarinic receptors in the rat brain with high affinity (IC50 = 14 nM), a potency similar to that of oxotremorine-M itself (IC50 = 13 nM), but exhibited low affinity for cholinergic nicotinic receptors and other neuroreceptors. In studies using cloned human muscarinic receptors, SB 202026 possessed approximately equal affinity in displacing [3H]-quinuclidinyl benzilate from all muscarinic receptor subtypes

trimethyl-[(5-methyl-2-furanyl)methyl]ammonium (chemical) up-regulates the activity of [this protein] by chemical activation.
  Evidence (PMID 9224827; Cricetulus griseus): We investigated whether the allosteric modulators can also increase the affinity of receptors for their agonists. Twelve agonists and five allosteric modulators were tested in experiments on membranes of CHO cells that had been stably transfected with genes for the M1-M4 receptor subtypes. Affinities of agonists for the M1–M4 receptor subtypes were determined according to the ability of the agonist to inhibit [3H]NMS binding in the presence of 0.5 mM GTP; in this way, the low affinity binding of agonists was measured.The computed pKi and nH values are summarized in Table 2.

Hexocyclium (chemical) down-regulates the activity of [this protein] by chemical inhibition.
  Evidence (PMID 2704370; Cricetulus griseus, CHO cell): In order to investigate the pharmacological properties of the individual muscarinic receptors, we have transfected each of these genes into Chinese hamster ovary cells (CHO-K1) and have established stable cell lines expressing each receptor. In the present study we have examined the antagonist binding properties of each muscarinic receptor. Antagonists were chosen that had previously been proposed to be selective for muscarinic receptor subtypes and included pirenzepine, AF-DX 116, methoctramine, dicyclomine, hexohydrodifenidol, hexahydrosiladifenidol, hexocyclium, and silahexocyclium.

aclidinium (chemical) down-regulates the activity of [this protein] by chemical inhibition.
  Evidence (PMID 19653626; Homo sapiens, blood plasma): This compound is a potent muscarinic antagonist, with long duration of action in vivo, and was found to have a rapid hydrolysis in human plasma, minimizing the potential to induce class-related systemic side effects.

amitriptyline (chemical) down-regulates the activity of [this protein] by chemical inhibition.
  Evidence (PMID 8100134; Cricetulus griseus, CHO cell): Antagonism of the five cloned human muscarinic cholinergic receptors expressed in CHO-K1 cells by antidepressants and antihistaminics. Competition between ['H]QNB and the antidepressant compounds (Table 1) showed that at the ml subtype the most potent drugs were amitriptyline > dothiepin > doxepin = nortriptyline; at the m2 receptor, amitriptyline > imipramine > nortriptyline = dothiepin; at the m3 recep- tor, amitriptyline > dothiepin > nortriptyline; at the m4 receptor, amitriptyline > dothiepin > doxepin = nortrip- tyline; and at the m5 receptor, amitriptyline > doxepin > imipramine.

atropine (chemical) down-regulates the activity of [this protein] by chemical inhibition.
  Evidence (PMID 2704370; Cricetulus griseus, CHO cell): In order to investigate the pharmacological properties of the individual muscarinic receptors, we have transfected each of these genes into Chinese hamster ovary cells (CHO-K1) and have established stable cell lines expressing each receptor. In the present study we have examined the antagonist binding properties of each muscarinic receptor. Antagonists were chosen that had previously been proposed to be selective for muscarinic receptor subtypes and included pirenzepine, AF-DX 116, methoctramine, dicyclomine, hexohydrodifenidol, hexahydrosiladifenidol, hexocyclium, and silahexocyclium.

dicyclomine (chemical) down-regulates the activity of [this protein] by chemical inhibition.
  Evidence (PMID 2704370; Cricetulus griseus, CHO cell): In order to investigate the pharmacological properties of the individual muscarinic receptors, we have transfected each of these genes into Chinese hamster ovary cells (CHO-K1) and have established stable cell lines expressing each receptor. In the present study we have examined the antagonist binding properties of each muscarinic receptor. Antagonists were chosen that had previously been proposed to be selective for muscarinic receptor subtypes and included pirenzepine, AF-DX 116, methoctramine, dicyclomine, hexohydrodifenidol, hexahydrosiladifenidol, hexocyclium, and silahexocyclium.

dothiepin (chemical) down-regulates the activity of [this protein] by chemical inhibition.
  Evidence (PMID 8100134; Cricetulus griseus, CHO cell): Antagonism of the five cloned human muscarinic cholinergic receptors expressed in CHO-K1 cells by antidepressants and antihistaminics. Competition between ['H]QNB and the antidepressant compounds (Table 1) showed that at the ml subtype the most potent drugs were amitriptyline > dothiepin > doxepin = nortriptyline; at the m2 receptor, amitriptyline > imipramine > nortriptyline = dothiepin; at the m3 recep- tor, amitriptyline > dothiepin > nortriptyline; at the m4 receptor, amitriptyline > dothiepin > doxepin = nortrip- tyline; and at the m5 receptor, amitriptyline > doxepin > imipramine.

oxybutynin (chemical) down-regulates the activity of [this protein] by chemical inhibition.
  Evidence (PMID 22243489; Cricetulus longicaudatus, CHO cell): Compared to the reference compound oxybutynin, an antagonist used for the treatment of OAB,(5) the newly synthesized 1,4-dioxane derivatives exhibit a higher potency.

pirenzepine (chemical) down-regulates the activity of [this protein] by chemical inhibition.
  Evidence (PMID 2704370; Cricetulus griseus, CHO cell): In order to investigate the pharmacological properties of the individual muscarinic receptors, we have transfected each of these genes into Chinese hamster ovary cells (CHO-K1) and have established stable cell lines expressing each receptor. In the present study we have examined the antagonist binding properties of each muscarinic receptor. Antagonists were chosen that had previously been proposed to be selective for muscarinic receptor subtypes and included pirenzepine, AF-DX 116, methoctramine, dicyclomine, hexohydrodifenidol, hexahydrosiladifenidol, hexocyclium, and silahexocyclium.

solifenacin (chemical) down-regulates the activity of [this protein] by chemical inhibition.
  Evidence (PMID 21524581; in vitro): The IC50 values for solifenacin, YM-46303, tiotropium bromide and ipratropium bromide were also determined for reference

tiotropium (chemical) down-regulates the activity of [this protein] by chemical inhibition.
  Evidence (PMID 8441333; in vitro): A newly developed compound, Ba 679 BR (abbreviated Ba 679) proved to be a highly potent muscarinic antagonist in guinea pig tracheal rings. Its binding to human receptors (Hm1, Hm2, Hm3) was characterized by KD-values in the 10(-10) M concentration range.he drug showed "kinetic receptor subtype selectivity" by having a more rapid dissociation from Hm2 than from Hm1 and Hm3 receptors.

Regulated entity: CHRM2
Identifier: P08172
Protein name: Muscarinic acetylcholine receptor M2